Type: protein
Organism: Homo sapiens

Targets:
- [this protein] up-regulates the activity of GNA11 by binding. PMID 35302493
- [this protein] up-regulates the activity of GNA12 by binding. PMID 35302493
- [this protein] up-regulates the activity of GNA13 by binding. PMID 37742189, PMID 35302493
- [this protein] up-regulates the activity of GNA14 by binding. PMID 35302493
- [this protein] up-regulates the activity of GNA15 by binding. PMID 37742189, PMID 35302493
- [this protein] up-regulates the activity of GNAI1 by binding. PMID 35302493
- [this protein] up-regulates the activity of GNAI2 by binding. PMID 35302493
- [this protein] up-regulates the activity of GNAO1 by binding. PMID 37742189, PMID 35302493
- [this protein] up-regulates the activity of GNAQ by binding. PMID 37742189, PMID 35302493
- [this protein] up-regulates the activity of GNAS by binding. PMID 37742189, PMID 35302493
- [this protein] up-regulates the activity of GNAZ by binding. PMID 35302493

Regulator: VIPR1
Identifier: P32241
Protein name: Vasoactive intestinal polypeptide receptor 1